Trans-cinnamate biosynthesis in Daucus carota (Wild carrot)

Class: Phenylpropanoid metabolism

Sub-pathway: trans-cinnamate from L-phenylalanine
Step 1 of 1: Phenylalanine ammonia-lyase 1, gene PAL1, UniProt O23865, EC 4.3.1.24
  L-phenylalanine = (E)-cinnamate + NH4(+) [RHEA:21384]
  Location: Cytoplasm
  Evidence for the pathway: curator inference
